A KEGG ortholog group

[Pathways]
  Neuroactive ligand-receptor interaction (map04080)
  Hormone signaling (map04081)
  map04900 (map04900)
  Growth hormone synthesis, secretion and action (map04935)

[Diseases]
  Growth hormone deficiency (H00254)
  Isolated growth hormone deficiency (H02035)

[Functional classification]
  KEGG Orthology (KO) > Brite Hierarchies > Protein families: signaling and cellular processes > G protein-coupled receptors
  G protein-coupled receptors > Secretin receptor family > Hypothalamic hormone > Growth hormone-releasing hormone (GHRH)

This ortholog is growth hormone releasing hormone receptor.
KEGG ortholog K04584
Symbol: GHRHR

[Genes in model organisms]
  Homo sapiens (human): GHRHR
  Mus musculus (house mouse): Ghrhr
  Rattus norvegicus (rat): Ghrhr
  Danio rerio (zebrafish): ghrhrl

[Cross-references]
  GO: 0016520
  TC: 9.A.14.4.7

[References]
  Gaylinn BD et al. Molecular cloning and expression of a human anterior pituitary receptor for growth hormone-releasing hormone. Mol Endocrinol 7:77-84 (1993) PMID:7680413
